Regulated entity: XPC
Type: protein
Organism: Homo sapiens
Identifier: Q01831
Protein name: DNA repair protein complementing XP-C cells

Curated causal relations that act on it:
- ATR (Serine/threonine-protein kinase ATR) up-regulates XPC by binding.
  Evidence (PMID 23422745; Homo sapiens): Atrand atm physically interacted with xpc and promptly localized to the uv damage sites.
- CSNK2A1 (Casein kinase II subunit alpha) up-regulates the activity of XPC by phosphorylation at Ser94 (VIKDEALsDGDDLRD).
  Evidence (PMID 29660033; Homo sapiens, HaCaT cell): CK2 kinase mediates XPC phosphorylation at serine 94, and also promotes recruitment of ubiquitinated XPC to the chromatin after UVB irradiation.